Eicosanoids
Signed pathway graph from Reactome. Organism: Homo sapiens.

- Prostaglandin H2 activates or gives rise to (+) PGI2; H2O; TPN; Thromboxane A2
- H+ activates or gives rise to (+) H2O; TPN
- Leukotriene B4 activates or gives rise to (+) H2O; TPN
- O2 activates or gives rise to (+) H2O; TPN
- TPNH activates or gives rise to (+) H2O; TPN
- electron activates or gives rise to (+) PGI2; Thromboxane A2
- CYP4F2 activates or gives rise to (+) TPN
- CYP4F3 activates or gives rise to (+) TPN
- PTGIS activates or gives rise to (+) PGI2
- UniProt:P24557 TBXAS1 subunit 1 533 1-533 activates or gives rise to (+) Thromboxane A2

Genes (4): CYP4F2, CYP4F3, PTGIS, TBXAS1